MNXR142421: rll_542

Reaction: 4-hydroxyphenylacetate [side 1] = heptanoate [side 2]
Not balanced or not checked. Transport between compartments.
Compounds:
- 4-hydroxyphenylacetate (MNXM735208; chebi:48999), C8H7O3, charge -1, SMILES O=C([O-])CC1=CC=C(O)C=C1
- heptanoate (MNXM7416; chebi:32362), C7H13O2, charge -1, SMILES CCCCCCC(=O)[O-]

The same reaction in each source database:
- ModelSEED rxn11328 (rll_542): 4-Hydroxyphenylacetate [inside] = HPA [outside]
